Kinase or kinase group: CHK2 (checkpoint kinase 2 L homeolog)
Species: Xenopus laevis
Database: Phospho.ELM

Substrates and sites (2):
- P79923: S137 GSSPAFKRNLSYSLECEVFHL; S190 GKEGLVQRQKSAPACMLSSPR; S295 DTPEKSKRRKSMSEIVNEGLD; PMID 15272308
- Q98TW0: T355 KILGETSLMRTLCGTPTYLAP; T359 ETSLMRTLCGTPTYLAPEVLN; PMID 15509799
